Organism: Lysinibacillus sphaericus (strain C3-41)

Member: Elongation factor P, gene efp (Bsph_3545), UniProt B1HS10
  Location: Cytoplasm
  Function: Involved in peptide bond synthesis. Stimulates efficient translation and peptide-bond synthesis on native or reconstituted 70S ribosomes in vitro. Probably functions indirectly by altering the affinity of the ribosome for aminoacyl-tRNA, thus increasing their reactivity as acceptors for peptidyl transferase.
  Evidence for the pathway: by sequence model

Pathway: polypeptide chain elongation (protein biosynthesis) in Lysinibacillus sphaericus (strain C3-41).
